(24E)-3alpha,7alpha,12alpha-trihydroxy-5beta-cholest-24-enoyl-CoA (cpd24758) in ModelSEED biochemistry

formula C48H74N7O20P3S, charge -4, mass 1197.0; SMILES C/C(=C\CC[C@@H](C)[C@H]1CC[C@H]2[C@@H]3[C@H](O)C[C@@H]4C[C@H](O)CC[C@]4(C)[C@H]3C[C@H](O)[C@]12C)C(=O)SCCNC(=O)CCNC(=O)[C@H](O)C(C)(C)COP(=O)([O-])OP(=O)([O-])OC[C@H]1O[C@@H](n2cnc3c(N)ncnc32)[C@H](O)[C@@H]1OP(=O)([O-])[O-]; InChIKey QVDPWQVOSKJUES-JMOYVIBVSA-J

MetaCyc CPD-7243

Formed in:
- (24R)-hydroxy,(25R)-trihydroxycholestanoyl-CoA <=> H2O + (24E)-3alpha,7alpha,12alpha-trihydroxy-5beta-cholest-24-enoyl-CoA (rxn18932, EC 4.2.1.107)
- (25S)-3alpha,7alpha,12alpha-Trihydroxy-5beta-cholestan-26-oyl-CoA + Acceptor <=> (24E)-3alpha,7alpha,12alpha-trihydroxy-5beta-cholest-24-enoyl-CoA + Donor-H2 (rxn25842, EC 1.17.99.-)